ModelSEED model template for Gram-positive bacteria, version 7. Each reaction is followed by the functional roles that bring it into a model.

NADPH + O2 + H+ + indol => H2O + NADP + Indolin-2-one (rxn05113; gapfilling)
NADPH + O2 + H+ + Indolin-2-one => H2O + NADP + Dioxindole (rxn05130; gapfilling)
NADPH + O2 + H+ + Dioxindole => H2O + NADP + HBOA (rxn05131; gapfilling)
NADPH + O2 + H+ + HBOA => H2O + NADP + DIBOA (rxn05132; gapfilling)
UDP-glucose + DIBOA <=> UDP + DIBOA-glucoside (rxn05135; conditional)
O2 + 2-Oxoglutarate + DIBOA-glucoside => CO2 + Succinate + TRIBOA-glucoside (rxn14081; conditional)

The pathway above is Benzoxazinoid biosynthesis.